ADGRG6 (Homo sapiens): relations recorded in Comparative Toxicogenomics Database
Gene-to-gene relations here were derived automatically, often by joining two papers through a shared chemical. They need not mean that one gene acts on the other.

ADGRG6 has its expression controlled by NOG [PMID 27188386].
ADGRG6 is affected by 1-nitropyrene [PMID 19041380]; 17beta-estradiol [PMID 19619570, 21185374, 32145629]; 2,3,7,8-tetrachlorodibenzodioxine [PMID 19619570, 20106945]; FR900359 [PMID 37730182]; aflatoxin B1 [PMID 27153756]; all-trans-retinoic acid [PMID 21934132]; aristolochic acid A [PMID 33212167]; asbestos [PMID 17297452]; beta-naphthoflavone [PMID 32858204]; bis(2-ethylhexyl) phthalate [PMID 31163220]; caffeine [PMID 35688186]; carbamazepine [PMID 25979313]; clothianidin [PMID 31626844]; cobalt dichloride [PMID 19320972]; copper(II) sulfate [PMID 19549813]; cyclosporin A [PMID 25562108]; dioxygen [PMID 26516004]; dorsomorphin [PMID 27188386]; doxorubicin [PMID 30031762]; entinostat [PMID 26272509, 27188386]; mercury dibromide [PMID 26272509, 27188386]; methylmercury chloride [PMID 23179753]; panobinostat [PMID 27188386]; paracetamol [PMID 21420995, 29067470]; phenylmercury acetate [PMID 26272509, 27188386].
ADGRG6 is affected by potassium chromate [PMID 22714537]; progesterone [PMID 18070364]; quercitrin [PMID 25193878]; rofecoxib [PMID 17070997]; sunitinib [PMID 31533062]; tert-butyl hydroperoxide [PMID 15336504]; triadimefon [PMID 26705709]; trichostatin A [PMID 24935251, 26272509, 27188386]; triclosan [PMID 30510588]; valproic acid [PMID 23179753, 23527032, 24383497, 24896083, 24935251, 26272509 and 2 more].